3-phenylpropanoate and 3-(3-hydroxyphenyl)propanoate degradation

Organisms with evidence: Escherichia coli K-12 substr. MG1655
Source: MetaCyc
The source copy stores no step order; order and directions below are inferred from shared metabolites.

Steps:
1. 3-phenylpropanoate + NADH + oxygen + H+ => 3-(5,6-dihydroxycyclohexa-1,3-dien-1-yl)propanoate + NAD+ (EC 1.14.12.19; HCAMULTI-RXN)
   enzyme: 3-phenylpropionate dioxygenase [Escherichia coli], encoded by hcaC (b2540) + hcaD (b2542) + hcaF (b2539) + hcaE (b2538)
2. 3-(5,6-dihydroxycyclohexa-1,3-dien-1-yl)propanoate + NAD+ => H+ + 3-(2,3-dihydroxyphenyl)propanoate + NADH (EC 1.3.1.87; PHENPRODIOLDEHYDROG-RXN)
   enzyme: 2,3-dihydroxy-2,3-dihydrophenylpropionate dehydrogenase [Escherichia coli], encoded by hcaB (b2541); located in cytosol
3. H+ + 3-(3-hydroxyphenyl)propanoate + NADH + oxygen => 3-(2,3-dihydroxyphenyl)propanoate + H2O + NAD+ (EC 1.14.13.127; MHPHYDROXY-RXN)
   enzyme: 3-(3-hydroxyphenyl)propanoate hydroxylase [Escherichia coli], encoded by mhpA (b0347); located in cytosol
4. 3-(2,3-dihydroxyphenyl)propanoate + oxygen => H+ + (2Z,4E)-2-hydroxy-6-oxonona-2,4-diene-1,9-dioate (EC 1.13.11.16; 1.13.11.16-RXN)
   enzyme: 2,3-dihydroxyphenylpropionate 1,2-dioxygenase [Escherichia coli], encoded by mhpB (b0348); cofactors: Fe2+; inhibited by p-hydroxymercuribenzoate, 5,5'-dithio-bis-2-nitrobenzoate
   follows step 2
5. (2Z,4E)-2-hydroxy-6-oxonona-2,4-diene-1,9-dioate + H2O => (2Z)-2-hydroxypenta-2,4-dienoate + succinate + H+ (EC 3.7.1.14; MHPCHYDROL-RXN)
   enzyme: 2-hydroxy-6-ketonona-2,4-dienedioate hydrolase [Escherichia coli], encoded by mhpC (b0349); inhibited by p-hydroxymercuribenzoate; located in cytosol
6. (2Z)-2-hydroxypenta-2,4-dienoate + H2O => (S)-4-hydroxy-2-oxopentanoate (EC 4.2.1.80; 2-OXOPENT-4-ENOATE-HYDRATASE-RXN)
   enzyme: 2-oxopent-4-enoate hydratase, gene not recorded
   enzyme: 2-oxopent-4-enoate hydratase [Pseudomonas putida], encoded by xylJ (P23107), cmtF, todG
   enzyme: 2-oxopent-4-enoate hydratase [Escherichia coli], encoded by mhpD (b0350); cofactors: Mn2+; inhibited by oxalate; located in cytosol
   enzyme: 2-oxopent-4-enoate hydratase [Comamonas testosteroni], encoded by cnbE (Q38M38)
   enzyme: 2-oxopent-4-enoate hydratase, gene not recorded; cofactors: Mg2+; inhibited by Hg2+
   enzyme: 2-oxopent-4-enoate hydratase [Bordetella sp. 10d], encoded by ahdF
7. (S)-4-hydroxy-2-oxopentanoate <=> acetaldehyde + pyruvate (EC 4.1.3.39; MHPELY-RXN)
   enzyme: 4-hydroxy-2-oxovalerate aldolase, gene not recorded
   enzyme: 4-hydroxy-2-oxovalerate aldolase [Pseudomonas putida], encoded by todH (Pput_2873), xylK (P51019), cmtG
   enzyme: 4-hydroxy-2-oxovalerate aldolase [Pseudomonas sp. CF600], encoded by dmpG (P51016); activated by Mn2+ (allosteric); inhibited by Zn2+ (allosteric), NADH
   enzyme: 4-hydroxy-2-oxovalerate aldolase [Escherichia coli], encoded by mhpE (b0352); located in cytosol
8. acetaldehyde + coenzyme A + NAD+ <=> acetyl-CoA + NADH + H+ (EC 1.2.1.10; ACETALD-DEHYDROG-RXN)
   enzyme: acylating aldehyde dehydrogenase [Pseudomonas putida], encoded by todI (Q51949)
   enzyme: acetaldehyde dehydrogenase [Clostridium acetobutylicum], encoded by adhE (CA_P0162)
   enzyme: acetaldehyde dehydrogenase [Escherichia coli], encoded by adhE (b1241); cofactors: Fe2+; activated by a thiol, 3-pyridinecarboxaldehyde adenine dinucleotide, NAD+; inhibited by AMP (competitive), guaiacol, ADP-D-ribose, benzaldehyde (competitive), AMP; located in cytosol
   enzyme: acetaldehyde dehydrogenase (acetylating) [Salmonella enterica], encoded by eutE (STM2463)
   enzyme: acetaldehyde dehydrogenase (acetylating) [Escherichia coli], encoded by mhpF (b0351); inhibited by acetaldehyde (competitive); located in cytosol
   enzyme: acetaldehyde dehydrogenase [Chlamydomonas reinhardtii], encoded by ADH1 (A8JI07); located in chloroplast
   enzyme: acetaldehyde dehydrogenase [Escherichia coli], encoded by eutE (b2455); located in cytosol
   enzyme: acetaldehyde dehydrogenase, gene not recorded
   enzyme: aldehyde dehydrogenase, gene not recorded
   enzyme: acetaldehyde dehydrogenase (acylating) [Pseudomonas sp. CF600], encoded by dmpF (Q52060)
   enzyme: acetaldehyde dehydrogenase (acetylating) [Bilophila wadsworthia], encoded by adhE (HMPREF0179_00640)
   enzyme: acetaldehyde dehydrogenase [Pseudomonas putida], encoded by cmtH

Genes (26): hcaC, hcaD, hcaF, hcaE, hcaB, mhpA, mhpB, mhpC, xylJ, mhpD, cnbE, cmtF, todG, ahdF, todH, dmpG, xylK, mhpE, cmtG, todI, adhE, eutE, mhpF, ADH1, dmpF, cmtH

Identifier: PWY0-1277
Synonyms: 3-phenylpropanoate and 3-(3-hydroxyphenyl)propanoate degradation,3-phenylpropionate and 3-(3-hydroxyphenyl)propionate degradation
Pathway class: Aromatic Compound Degradation
Sub-pathways: 2-hydroxypenta-2,4-dienoate degradation; 3-phenylpropanoate and 3-(3-hydroxyphenyl)propanoate degradation to 2-hydroxypentadienoate
Linked pathways: acetyl-CoA -> TCA cycle I (prokaryotic)
Expected taxonomic range: Pseudomonadota
Key reactions: 3-phenylpropionate dioxygenase
References: PMID 8399388, 6345502, 3531186, 9098055

Summary:
This is one of only two aromatic-ring-cleavage pathways found in Escherichia coli (for the second one, see phenylacetate degradation I (aerobic)). That Escherichia coli can degrade aromatic acids suggests a wider natural distribution for Escherichia coli than the anaerobic environment of the animal gut. [PMID 6345502] In the utilization of aromatic acids as a carbon and energy source, Escherichia coli employs a branched meta-cleavage pathway for the degradation of 3-phenylpropionate and 3-(3-hydroxyphenyl)propionate. Degradation of these two compounds ultimately yields succinate, acetaldehyde and pyruvate. Acetaldehyde is further metabolized to yield acetyl-CoA. The pathway has eight known steps, which makes it among the longest catabolic sequences in Escherichia coli. [PMID 3531186, 8399388, 9098055]
